Biosynthesis of barbamide, 4-O-Demethylbarbamide in Moorea producens 3L

Organism: Moorea producens 3L (NCBI taxon 489825)
Biosynthetic class: NRPS, Type I; PKS, Type I
Locus: AF516145.1, positions 5531-31677. Evidence linking the locus to the compound: Heterologous expression [doi:10.1021/ol302575h]; Correlation of genomic and metabolomic data [doi:10.1016/s0378-1119(02)00860-0]
Annotation: completeness complete, quality questionable.

Compounds
- barbamide: C20H23Cl3N2O2S, 465.0546 Da; SMILES O=C(N([C@@](C1=NC=CS1)([H])CC2=CC=CC=C2)C)/C=C(OC)\C[C@@]([H])(C(Cl)(Cl)Cl)C; structure evidence: NMR [doi:10.1016/s0378-1119(02)00860-0]; Total synthesis [doi:10.1039/b106087m]; database ids npatlas:NPA018714
- 4-O-Demethylbarbamide: C19H21Cl3N2O2S, 446.0389 Da; SMILES C[C@@H](CC(=O)CC(=O)N(C)[C@@H](CC1=CC=CC=C1)C2=NC=CS2)C(Cl)(Cl)Cl; structure evidence: NMR [doi:10.1021/ol302575h]

Annotated genes
- barE (AAN32979.1): NRPS / PKS
- barG (AAN32981.1): NRPS / PKS
- barA (AAN32974.1): PCP
- barB1 (AAN32975.1): Hydroxylase, chlorination
- barB2 (AAN32976.1): Hydroxylase, chlorination
- barC (AAN32977.1): Thioesterase (II)
- barD (AAN32978.1): Adenylation (NRPS)
- barF (AAN32980.1): NRPS - methyltransferase, acyl carrier protein
- barH (AAN32982.1): Hydrolase
- barI (AAN32983.1): Membrane proteins
- barJ (AAN32984.1): Amino acid deamination
- barK (AAN32985.1): Glycosyltransferase

References: doi:10.1021/ol302575h, doi:10.1016/s0378-1119(02)00860-0, doi:10.1039/b106087m